MNXR192672: reaction in the MetaNetX namespace

Reaction: 5-hydroxybenzimidazole (MNXM1105098) + Unknown riboflavin degradation product (MNXM7875) = riboflavin (MNXM270)
Not balanced or not checked.

The same reaction in each source database:
- BiGG 5HBZIDS: 5-hydroxybenzimidazole + Unknown riboflavin degradation product = Riboflavin C17H20N4O6
